There are various routes employed by bacteria to utilize arginine. While the first arginine catabolic operon was reported in 1990 on the arginine deiminase (ADI) pathway, the past decade has proven to be enormously productive regarding molecular characterization of various arginine catabolic operons and regulation in bacteria.

In this Subsystem we summarize four major arginine catabolic pathways:

1) arginase pathway,
2) arginine succinyltransferase (AST) pathway (the major route of arginine utilization as the carbon and nitrogen source under aerobic conditions),
3) arginine decarboxylase/agmatinase/agmatine deiminase pathway (serves to supply putrescine when arginine is abundant),
4) arginine deiminase (ADI) pathway ( there is separate Subsystem in the SEED for ADI: Arginine Deiminase Pathway, Author: master:OlgaZ) (provides ATP to support slow growth under anaerobic conditions).

=======Variant codes: ===============

1.1 - Arginine succinyltransferase (AST) pathway (astCADBE operon);
1.2 – Arginase pathway (rocRDEF or rocRDGA operons)
1.3 – Arginine decarboxylase/agmatinase/agmatine deiminase pathway (SpeA or AdiA +SpeB or AguAB);
1.4 - Arginine deiminase (ADI) pathway;

1.1234 - All routes above are present and complete;
1.12x34 - All routes above are present and complete except arginase pathway (code1.2), where some genes are missing.

“x” after the number stands for incomplete pathway

====== =======Arginase pathway===================

A strong induction of the arginase pathway could also be beneficial for pathogenic bacteria in host invasion. In this regard, it is interesting to note that in Helicobacter pylori arginase plays a role in inhibition of nitric oxide synthesis in macrophages by depletion of l-arginine. As this is the rate-limiting substrate of nitric oxide synthetase in vivo, it serves as a strategy for bacterial survival.

=======Arginine succinyltransferase (AST) pathway==============

This pathway was first discovered in pseudomonads, identification and characterization of the aruCFGDBE operon encoding enzymes of the AST pathway in P. aeruginosa was reported by Itoh in 1997.
It serves as the primary route for arginine and ornithine utilization as the carbon source under aerobic conditions. The aru operon is located immediately downstream of the aotJQMOP-argR operon encoding components of an ABC transporter for arginine and ornithine as well as the arginine regulatory protein ArgR. The organization of these operons is highly conserved among pseudomonads and Burkholderia. Such an organization might provide an advantage in response to exogenous L-arginine in these bacteria, which can utilize L-arginine very efficiently as the sole source of carbon and nitrogen.
Identification of the aru operon in P. aeruginosa immediately led to the discovery of its functional homologue by sequence comparison in many other bacteria, including enteric bacteria (E. coli, Salmonella typhi, Salmonella typhimurium, and Yersinia pestis), Vibrio, Caulobacter, and Shewanella. No aru homologues have been found in identified Gram-positive bacteria. In E. coli and S. typhimurium, the astCADBE operon is essential for growth on arginine as a poor source of nitrogen.

========Arginine decarboxylase/agmatinase/agmatine deiminase pathway====

This pathway is essentially identical to an anabolic pathway that is used by many bacteria for the biosynthesis of putrescine. Even though the main catabolic arginine pathway of Escherichia coli K-12 is the succinyltransferase pathway, this pathway provides an alternative route, and is used under certain growth conditions.

=====Arginine deiminase(ADI) pathway========


==========Arginine Transport systems:===================

Three uptake systems for the nitrogen and energy-rich basic amino acid arginine have been described so far in Escherichia coli K-12:
(i) the arginine-specific system;
(ii) the AO system for arginine and ornithine;
(iii) the LAO system for basic amino acids (lysine, arginine, ornithine.

The three transport systems for arginine differ on the substrate specificity, the affinity for L-arginine, and the regulation of their synthesis and activity. All these features suggest that they serve different physiological needs and are mobilized in distinct conditions.



The E. coli artJ, artPIQM and hisJQMP genes and operons were recently discovered as new members of the ArgR regulon. The hexameric repressor protein ArgR is the master regulator of this regulon. In the presence of arginine, ArgR inhibits the transcription of several biosynthetic and transport genes/operons, and its own synthesis. Liganded ArgR also functions as a co-activator of the astCADBE operon encoding the arginine succinyltransferase pathway for arginine catabolism.

---------- Regulation (ArgR/AhrC):----------------

Despite differences in the organization of genes in arginine metabolism, the ArgR proteins and their cognate target sites are highly conserved among very diverse organisms, including Gram-positive (AhrC of B. subtilis), Gram-negative, and extremophiles. In general, regulation is exerted by binding of ArgR to its operator sites preceding the target genes, leading to repression of arginine biosynthetic genes and activation of catabolic genes in the presence of arginine. Although exhibiting low sequence similarity, crystal structures of ArgR from E. coli, Bacillus stearothermpohilus, and B. subtilis revealed a highly conserved structure organization and fold.
From bacterial genome sequence analysis, it is known that several low-G + C Gram-positive organisms possess multiple ArgR homologues. In E. faecalis, the divergently transcribed argR1 and argR2 are differentially expressed in response to arginine and glucose, and these two genes were proposed to control arginine-dependent induction of the downstream arc operon for the ADI pathway. In Lactococcus lactis, argR and ahrC have been identified as essential genes for arginine-dependent regulation of genes in arginine biosynthesis and catabolism.

=======REFERENCES=====================

1. Cunin, R., N. Glansdorff, A. Pierard, and V. Stalon. 1986. Biosynthesis and metabolism of arginine in bacteria. Microbiol. Rev. 50:314-352

2. B.L. Schneider, A.K. Kiupakis and L.J. Reitzer. Arginine catabolism and the arginine succinyltransferase pathway in Escherichia coli. J. Bacteriol. 180 (1998), pp. 4278–4286.

3. Tocilj A, Schrag JD, Li Y, Schneider BL, Reitzer L, Matte A, Cygler M. Crystal structure of N-succinylarginine dihydrolase AstB, bound to substrate and product, an enzyme from the arginine catabolic pathway of Escherichia coli. J Biol Chem. 2005 Apr 22;280(16):15800-8. PMID: 15703173

4. Shirai H, Mizuguchi KPrediction of the structure and function of AstA and AstB, the first two enzymes of the arginine succinyltransferase pathway of arginine catabolism.
FEBS Lett. 2003 Dec 18;555(3):505-10. PMID: 14675764

5. Itoh Y. Cloning and characterization of the aru genes encoding enzymes of the catabolic arginine succinyltransferase pathway in Pseudomonas aeruginosa.J Bacteriol. 1997 Dec;179(23):7280-90. PMID: 9393691

6. Caldara M, Minh PN, Bostoen S, Massant J, Charlier D. ArgR-dependent repression of arginine and histidine transport genes in Escherichia coli K-12.J Mol Biol. 2007 Oct 19;373(2):251-67.
PMID: 17850814

7. Yang Z, Lu CD.Functional genomics enables identification of genes of the arginine transaminase pathway in Pseudomonas aeruginosa.J Bacteriol. 2007 Jun;189(11):3945-53. PMID: 17416670

8. Lu CD. Pathways and regulation of bacterial arginine metabolism and perspectives for obtaining arginine overproducing strains. Appl Microbiol Biotechnol. 2006 Apr;70(3):261-72. Review. PMID: 16432742.

9. Nakada Y, Itoh Y. Characterization and regulation of the gbuA gene, encoding guanidinobutyrase in the arginine dehydrogenase pathway of Pseudomonas aeruginosa PAO1. J Bacteriol. 2002 Jun;184(12):3377-84. PMID: 12029055

10. Yang Z, Lu CD. Functional genomics enables identification of genes of the arginine transaminase pathway in Pseudomonas aeruginosa. J Bacteriol. 2007 Jun;189(11):3945-53. PMID: 17416670




ScenarioInput CompoundsOutput CompoundsPaint on MapStatus in 240292.3



Arginine and proline metabolism (link to KEGG)Reactions not in Maps 
ReactionReactantsProductsIn ScenariosIn Organism

Literature:
Pathways and regulation of bacterial arginine metabolism and perspectives for obtaining arginine overproducing strains. Lu CD Applied microbiology and biotechnology 2006 Apr, PMID 16432742
Functional genomics enables identification of genes of the arginine transaminase pathway in Pseudomonas aeruginosa. Yang Z Journal of bacteriology 2007 Jun, PMID 17416670
ArgR-dependent repression of arginine and histidine transport genes in Escherichia coli K-12. Caldara M Journal of molecular biology 2007 Oct 19, PMID 17850814
Cloning and characterization of the aru genes encoding enzymes of the catabolic arginine succinyltransferase pathway in Pseudomonas aeruginosa. Itoh Y Journal of bacteriology 1997 Dec, PMID 9393691

These are the curators' notes on the SEED subsystem Arginine and Ornithine Degradation.